Disturbance, Lysosomal function leads to Occurrence, Cytoplasmic vacuolization (kupffer cell)
Key event relationship 846, AOP-Wiki
Upstream event: Disturbance, Lysosomal function
Downstream event: Occurrence, Cytoplasmic vacuolization (kupffer cell)

Part of:
- Phospholipase A2 (LPLA2) inhibitors leading to hepatotoxicity (AOP 130)